Curated chemical-gene interactions, Comparative Toxicogenomics Database
Organism: Homo sapiens

Interactions in context:
- the compound affects the reaction [SLC47A1 protein results in increased uptake of 1-Methyl-4-phenylpyridinium] (PMID 22419765)
- the compound affects the reaction [SLC47A2 protein results in increased uptake of 1-Methyl-4-phenylpyridinium] (PMID 22419765)

Compound: Sulfamerazine (MeSH D013416)
